Kinetic measurements of one enzymatic reaction
Homo sapiens: Serine endopeptidases (EC 3.4.21), KLK6 (Q92876). Source: Substrate specificity of human kallikrein 6: salt and glycosaminoglycan activation effects (PMID 16321973).
  - forward direction; recombinant; pH 7.5, 37 °C; concentration(unknown compound) 7.5e-09 to 1.5e-08 M, kcat 5.4 s^-1, concentration(2-Aminobenzoyl-KSRSSKQ-N-(2,4-dinitrophenyl)ethylenediamine) 1e-07 to 1e-05 M, Km(2-Aminobenzoyl-KSRSSKQ-N-(2,4-dinitrophenyl)ethylenediamine) 4.1e-06 M, kcat/Km(2-Aminobenzoyl-KSRSSKQ-N-(2,4-dinitrophenyl)ethylenediamine) 1.317e+06 M^-1 s^-1
  - forward direction; recombinant; pH 9, 37 °C; kcat 1.6 s^-1, concentration(2-Aminobenzoyl-KSRSSKQ-N-(2,4-dinitrophenyl)ethylenediamine) 1e-07 to 1e-05 M, kcat/Km(2-Aminobenzoyl-KSRSSKQ-N-(2,4-dinitrophenyl)ethylenediamine) 4.1e+05 M^-1 s^-1, concentration(unknown compound) 7.5e-09 to 1.5e-08 M, Km(2-Aminobenzoyl-KSRSSKQ-N-(2,4-dinitrophenyl)ethylenediamine) 3.9e-06 M

Reaction: H2O + 2-Aminobenzoyl-KSRSSKQ-N-(2,4-dinitrophenyl)ethylenediamine <-> SSKQ-N-(2,4-dinitrophenyl)ethylenediamine + 2-Aminobenzoyl-KSR (SABIO-RK)